One subsystem of OptFlux repository model iCY1106, a genome-scale metabolic model of an organism that the file does not name: 3 reactions and 4 genes.

reaction | equation | compartment | EC | gene rule | PMID
alkaline phosphatase | H+ + H2O + 6-phospho-d-gluconate → orthophosphate + d-gluconate | cytoplasm | 3.1.3.1 | (MA-154-5) or (MA-334-547) | -
alkaline phosphatase | H+ + H2O + 6-phospho-d-gluconate → orthophosphate + d-gluconate | mitochondrion | 3.1.3.1 | MA-213-12 | -
alkaline phosphatase | H2O + H+ + 6-phospho-d-gluconate → orthophosphate + d-gluconate | extracellular | 3.1.3.1 | MA-120-166 | -

Subsystem: Metabolism of Cofactors and Vitamins:Folate biosynthesis (Gluconic acid/Gluconate metabolism)